MNXR191610: reaction in the MetaNetX namespace

Reaction: aspyridone A + NAD(P) + 2 H2O = preaspyridone A + NAD(P)H + O2
Not balanced or not checked.

The same reaction in each source database:
- ModelSEED rxn47670: O2 + 2 H+ + NADH-P-OR-NOP + preaspyridone A = 2 H2O + NAD-P-OR-NOP + aspyridone A
